Oxidative phosphorylation in Otolemur crassicaudatus (Brown greater galago) (Galago crassicaudatus)

Class: Energy metabolism

Member: Cytochrome c oxidase subunit 5A, mitochondrial, gene COX5A, UniProt B0VYY3
  Location: Mitochondrion inner membrane; Peripheral membrane protein; Matrix side
  Function: Component of the cytochrome c oxidase, the last enzyme in the mitochondrial electron transport chain which drives oxidative phosphorylation. The respiratory chain contains 3 multisubunit complexes succinate dehydrogenase (complex II, CII), ubiquinol-cytochrome c oxidoreductase (cytochrome b-c1 complex, complex III, CIII) and cytochrome c oxidase (complex IV, CIV), that cooperate to transfer electrons derived from NADH and succinate to molecular oxygen, creating an electrochemical gradient over the inner membrane that drives transmembrane transport and the ATP synthase. Cytochrome c oxidase is the component of the respiratory chain that catalyzes the reduction of oxygen to water. Electrons originating from reduced cytochrome c in the intermembrane space (IMS) are transferred via the dinuclear copper A center (CU(A)) of subunit 2 and heme A of subunit 1 to the active site in subunit 1, a binuclear center (BNC) formed by heme A3 and copper B (CU(B)). The BNC reduces molecular oxygen to 2 water molecules using 4 electrons from cytochrome c in the IMS and 4 protons from the mitochondrial matrix.
  Evidence for the pathway: by similarity
Member: Cytochrome c oxidase subunit 8A, mitochondrial, gene COX8A, UniProt Q863G3
  Location: Mitochondrion inner membrane; Single-pass membrane protein
  Function: Component of the cytochrome c oxidase, the last enzyme in the mitochondrial electron transport chain which drives oxidative phosphorylation. The respiratory chain contains 3 multisubunit complexes succinate dehydrogenase (complex II, CII), ubiquinol-cytochrome c oxidoreductase (cytochrome b-c1 complex, complex III, CIII) and cytochrome c oxidase (complex IV, CIV), that cooperate to transfer electrons derived from NADH and succinate to molecular oxygen, creating an electrochemical gradient over the inner membrane that drives transmembrane transport and the ATP synthase. Cytochrome c oxidase is the component of the respiratory chain that catalyzes the reduction of oxygen to water. Electrons originating from reduced cytochrome c in the intermembrane space (IMS) are transferred via the dinuclear copper A center (CU(A)) of subunit 2 and heme A of subunit 1 to the active site in subunit 1, a binuclear center (BNC) formed by heme A3 and copper B (CU(B)). The BNC reduces molecular oxygen to 2 water molecules using 4 electrons from cytochrome c in the IMS and 4 protons from the mitochondrial matrix.
  Evidence for the pathway: by similarity
